Calcitriol
organism not stated, Comparative Toxicogenomics Database, MeSH D002117

Calcitriol results in increased expression of mRNA:
- CD14, ITGAM (PMID 18495781)
- CYP3A9 (PMID 16484501)

Calcitriol results in decreased expression of protein:
- IL2 (PMID 1450407)
- UCP2 (PMID 15231722)

Calcitriol analog results in increased activity of protein:
- CYP24A1 (PMID 8533897)

Calcitriol affects the expression of mRNA:
- HOXA10 (PMID 16632680)

Calcitriol results in decreased expression of:
- IL10 (PMID 16046118)

Calcitriol results in decreased secretion of protein:
- IL2 (PMID 8726661)

Calcitriol affects the activity of protein:
- VDR (PMID 16046118)

Calcitriol analog binds to protein:
- VDR (PMID 8533897)

Calcitriol binds to protein:
- VDR (PMID 10470102)

Calcitriol results in increased expression of:
- VEGFA (PMID 11886167)

Interactions in context:
- [[TF protein binds to Aluminum] which co-treated with Calcitriol] results in decreased secretion of BGLAP protein (PMID 1476184)
- [[TF protein binds to Aluminum] which co-treated with Calcitriol] results in increased secretion of BGLAP protein (PMID 1476184)
- Calcitriol inhibits the reaction [Calcium results in decreased expression of CASR mRNA] (PMID 10048583)
- Calcitriol promotes the reaction [[VDR protein binds to RXRA protein] which binds to CYP24A1 promoter] (PMID 15992766)
- CYP24A1 protein results in increased hydroxylation of Calcitriol (PMID 26704532)
- CYP27A1 protein affects the chemical synthesis of Calcitriol (PMID 15816500)
- CYP27B1 protein affects the chemical synthesis of Calcitriol (PMID 15816500)
- CYP27B1 protein results in increased chemical synthesis of Calcitriol (PMID 26704532)
- CYP27B1 results in increased chemical synthesis of Calcitriol (PMID 16280049)
- Calcitriol promotes the reaction [[VDR protein binds to RXRA protein] which binds to CYP3A4 promoter] (PMID 15992766)
- FGF23 protein results in decreased abundance of Calcitriol (PMID 16020653)
- Calcitriol inhibits the reaction [[IL1B protein co-treated with TNF protein co-treated with IFNG protein] results in decreased expression of INS protein] (PMID 11250657)
- Calcitriol inhibits the reaction [[IL1B protein co-treated with TNF protein co-treated with IFNG protein] results in increased expression of IL6 protein] (PMID 11250657)
- Calcitriol inhibits the reaction [[IL1B protein co-treated with TNF protein co-treated with IFNG protein] results in increased expression of SOD2 protein] (PMID 11250657)
- Calcitriol inhibits the reaction [[IL1B protein co-treated with TNF protein co-treated with IFNG protein] results in increased secretion of Nitric Oxide] (PMID 11250657)
- Calcitriol promotes the reaction [VDR protein binds to PPARGC1A protein] (PMID 15908514)
- [Resveratrol results in decreased activity of PTGS1 protein] which results in decreased susceptibility to Calcitriol (PMID 11455568)
- [N-(2-cyclohexyloxy-4-nitrophenyl)methanesulfonamide results in decreased activity of PTGS2 protein] which results in decreased susceptibility to Calcitriol (PMID 11455568)
- Calcitriol inhibits the reaction [Guanidine promotes the reaction [SOD1 protein mutant form binds to SOD1 protein mutant form]] (PMID 27556028)
- Calcitriol binds to and results in increased activity of VDR protein (PMID 15798098, 15905360, 16484501)

Effects on cell and tissue processes:
- Calcitriol results in increased apoptotic process, in T-Lymphocytes (PMID 8726661)
- Calcitriol results in increased apoptotic process, in Prostate, Cell Line, Tumor (PMID 20347977)
- Calcitriol affects calcium-mediated signaling, in Adipocytes (PMID 19918113)
- Calcitriol inhibits the reaction [GC protein results in increased cell chemotaxis], in Neutrophils (PMID 16115686)
- Vanadates inhibits the reaction [Calcitriol inhibits the reaction [GC protein results in increased cell chemotaxis]], in Neutrophils (PMID 16115686)
- Calcitriol results in decreased cell cycle, in Prostate, Cell Line, Tumor (PMID 20347977)
- Calcitriol results in decreased cell cycle, in Larynx, Cell Line, Tumor (PMID 11270487)
- Calcitriol affects cell differentiation, in Myeloid Cells (PMID 1733233)
- Calcitriol affects cell differentiation (PMID 8393775)
- Calcitriol promotes the reaction [Calcium results in increased cell differentiation], in Keratinocytes (PMID 10048583)
- Calcitriol results in increased cell differentiation, in Mononuclear Phagocyte System, Stem Cells (PMID 18495781)
- Calcitriol results in increased cell differentiation (PMID 11315990, 12829710)
- Calcitriol affects cell population proliferation (PMID 8393775)
- Calcitriol analog results in decreased cell population proliferation, in Cells, Cultured (PMID 8533897)
- Calcitriol analog results in decreased cell population proliferation (PMID 10215887)
- Calcitriol results in decreased cell population proliferation, in T-Lymphocytes (PMID 1450407, 3492067, 8726661)
- Calcitriol results in decreased cell population proliferation (PMID 11315990, 12829710, 7586974)
- Calcitriol results in decreased cell population proliferation, in Skeleton, Stem Cells (PMID 15890672)
- Calcitriol results in decreased cell population proliferation, in Breast (PMID 8593782)
- MN1 promotes the reaction [Calcitriol results in decreased cell population proliferation], in Skeleton, Stem Cells (PMID 15890672)
- Calcitriol affects lymphocyte activation (PMID 7586974)
- Calcitriol inhibits the reaction [Guanidine promotes the reaction [[SOD1 protein mutant form binds to SOD1 protein mutant form] which results in increased protein homooligomerization]] (PMID 27556028)
